TP53BP2 (tumor protein p53 binding protein, 2)
Signalling relations curated in SPIKE. Organism: Homo sapiens.

- Downstream: TP53BP2 activates (+) TP53 by physical interaction [Liu 2005, PMID 16139958]
- Interacts with: RELA (IP) [PMID 16713569]; UNC119 (IP) [PMID 16169070, 16713569]; PTN (IP) [PMID 16169070, 16713569]; PPP1CA (IP) [PMID 15231748, 16713569]; STAM (IP) [PMID 16713569]; ATP6V0A4 (Y2H) [PMID 11278849]; PIK3AP1 (IP) [PMID 16713569]; CCR5 (Y2H) [PMID 17145710]; APP (Y2H) [PMID 17145710]; EEF1A1 (IP) [PMID 16169070, 16713569]; TP53 (IP) [PMID 8875926, 16713569]; RASSF8 (IP) [PMID 16713569]; LAMB1 (IP) [PMID 16713569]; UTP14A (IP) [PMID 16169070, 16713569]; CRK [PMID 17474147]; USP4 (IP) [PMID 16169070, 16713569]; MRPL20 (IP) [PMID 16169070, 16713569]; NAE1 (IP) [PMID 16713569]; YAP1 (IP) [PMID 16713569]; GLI2 (IP) [PMID 16713569]; YWHAZ [PMID 15161933]; BCL2 (IP) [PMID 16713569]; KIF5A (IP) [PMID 16169070, 16713569]; ATXN7 (IP) [PMID 16713569]; AHSA1 [PMID 17474147]
- Interacts with: BECN1 (IP) [PMID 20562859]; PPP1CC (IP) [PMID 16713569]